Proposed metabolic pathway of F18 in vitro
Metabolism of F18, a Derivative of Calanolide A, in Human Liver Microsomes and Cytosol. Xiangmeng Wu, et al. Front Pharmacol. 2017;8:479. PMC5515859, F8

Text mining of the figure suggests these Homo sapiens genes: FMO3, FMO1, FMO5, CYP3A4, CBR3
